Selenocysteinyl-tRNA(Sec) biosynthesis in Acidovorax sp. (strain JS42)

Class: Aminoacyl-tRNA biosynthesis

Sub-pathway: L-seryl-tRNA(Sec) from L-serine and tRNA(Sec)
Step 1 of 1: Serine--tRNA ligase, gene serS (Ajs_3445), UniProt A1WBD4, EC 6.1.1.11
  tRNA(Ser) + L-serine + ATP = L-seryl-tRNA(Ser) + AMP + diphosphate + H(+) [RHEA:12292]
  tRNA(Sec) + L-serine + ATP = L-seryl-tRNA(Sec) + AMP + diphosphate + H(+) [RHEA:42580]
  Location: Cytoplasm
  Function: Catalyzes the attachment of serine to tRNA(Ser). Is also able to aminoacylate tRNA(Sec) with serine, to form the misacylated tRNA L-seryl-tRNA(Sec), which will be further converted into selenocysteinyl-tRNA(Sec).
  Evidence for the pathway: by sequence model
